Pathway: protoporphyrin-IX biosynthesis
Organism: Clavibacter michiganensis subsp. michiganensis (strain NCPPB 382)

Class: Porphyrin-containing compound metabolism

Sub-pathway: 5-aminolevulinate from L-glutamyl-tRNA(Glu)
Step 1 of 2: Glutamyl-tRNA reductase, gene hemA (CMM_0586), UniProt A5CNH4, EC 1.2.1.70
  (S)-4-amino-5-oxopentanoate + tRNA(Glu) + NADP(+) = L-glutamyl-tRNA(Glu) + NADPH + H(+) [RHEA:12344]
  Evidence for the pathway: by sequence model
Step 2 of 2: Glutamate-1-semialdehyde 2,1-aminomutase, gene hemL (CMM_0599), UniProt A5CNI7, EC 5.4.3.8
  (S)-4-amino-5-oxopentanoate = 5-aminolevulinate [RHEA:14265]
  Cofactors: pyridoxal 5'-phosphate
  Location: Cytoplasm
  Evidence for the pathway: by sequence model
